3-methoxybenzaldehyde + hydrogen cyanide = (2S)-2-hydroxy-2-(3-methoxyphenyl)acetonitrile
Rhea reaction RHEA:77515

Left side:
- 3-methoxybenzaldehyde: CHEBI:136805; formula C8H8O2, charge 0; SMILES COc1cccc(C=O)c1
- hydrogen cyanide: CHEBI:18407; formula CHN, charge 0; SMILES C#N
Right side:
- (2S)-2-hydroxy-2-(3-methoxyphenyl)acetonitrile: CHEBI:197327; formula C9H9NO2, charge 0; SMILES COc1cccc([C@H](O)C#N)c1
Reaction SMILES (left to right): [H]C(=O)C1=CC=CC(OC)=C1.C#N>>COC1=CC=CC([C@H](O)C#N)=C1
Status: approved, chemically balanced.
Gene Ontology function: GO:0052892 aromatic (S)-hydroxynitrile lyase activity
Comment: Published in: Schmidt, M., Herve, S., Klempier, N. and Griengl, H. Preparation of optically active cyanohydrins using the (S)-hydroxynitrile lyase from Hevea brasiliensis. Tetrahedron 52 (1996) 7833–7840 DOI=10.1016/0040-4020(96)00354-7
Specific form of: an aromatic (S)-hydroxynitrile = an aromatic aldehyde + hydrogen cyanide (RHEA:54660)

Enzymes curated in Swiss-Prot (1 proteins, 1 organisms):
- Hevea brasiliensis (Para rubber tree) (Siphonia brasiliensis): HNL, (S)-hydroxynitrile lyase (P52704; experimental)
